Riboflavin biosynthesis in Mycobacterium sp. (strain JLS)

Class: Cofactor biosynthesis

Sub-pathway: riboflavin from 2-hydroxy-3-oxobutyl phosphate and 5-amino-6-(D-ribitylamino)uracil
Step 1 of 2: 6,7-dimethyl-8-ribityllumazine synthase, gene ribH (Mjls_2432), UniProt A3PZ89, EC 2.5.1.78
  (2S)-2-hydroxy-3-oxobutyl phosphate + 5-amino-6-(D-ribitylamino)uracil = 6,7-dimethyl-8-(1-D-ribityl)lumazine + phosphate + 2 H2O + H(+) [RHEA:26152]
  Evidence for the pathway: by sequence model
